Regulon: NrtR regulon
Species: Pseudomonas entomophila L48
Database: RegPrecise 3
Biological process: NAD biosynthesis
Effector: Adenosine diphosphate ribose
Regulator family: NrtR
Regulator locus tag: PSEEN2060
Regulog: NrtR - Pseudomonadaceae
Regulator type: Transcription factor
Regulation mode: repressor
Size: 3 genes in 2 operons
Method: comparative genomics reconstruction; positions are relative to the first gene's start codon

Regulated operons:
Operon pncA-pncB
  Site: TTAATGCACCAGGTGAATTAT at -51 (score 5.3)
  pncA (PSEEN2059): Nicotinamidase (EC 3.5.1.19)
  pncB (PSEEN2058): Nicotinate phosphoribosyltransferase (EC 2.4.2.11)
Operon nrtR
  Site: ATAATTCACCTGGTGCATTAA at -113 (score 5.3)
  nrtR (PSEEN2060): Nudix-related transcriptional regulator NrtR
